MNXR204298: reaction in the MetaNetX namespace

Reaction: NADH (MNXM10) + H(+) (MNXM1) + crotonobetainyl-CoA (MNXM732837) = 4-(trimethylamino)butanoyl-CoA (MNXM738399) + NAD(+) (MNXM8)
Mass and charge balanced.
Compounds:
- NADH (MNXM10; chebi:57945), C21H27N7O14P2, charge -2, SMILES NC(=O)C1=CN([C@@H]2O[C@H](COP(=O)([O-])OP(=O)([O-])OC[C@H]3O[C@@H](N4C=NC5=C4N=CN=C5N)[C@H](O)[C@@H]3O)[C@@H](O)[C@H]2O)C=CC1
- H(+) (MNXM1; mnx:PROTON), H, charge 1, SMILES [H+]
- crotonobetainyl-CoA (MNXM732837; chebi:60933), C28H44N8O17P3S, charge -3, SMILES CC(C)(COP(=O)([O-])OP(=O)([O-])OC[C@H]1O[C@@H](N2C=NC3=C2N=CN=C3N)[C@H](O)[C@@H]1OP(=O)([O-])[O-])[C@@H](O)C(=O)NCCC(=O)NCCSC(=O)/C=C/C[N+](C)(C)C
- 4-(trimethylamino)butanoyl-CoA (MNXM738399; chebi:61513), C28H46N8O17P3S, charge -3, SMILES CC(C)(COP(=O)([O-])OP(=O)([O-])OC[C@H]1O[C@@H](N2C=NC3=C2N=CN=C3N)[C@H](O)[C@@H]1OP(=O)([O-])[O-])[C@@H](O)C(=O)NCCC(=O)NCCSC(=O)CCC[N+](C)(C)C
- NAD(+) (MNXM8; chebi:57540), C21H26N7O14P2, charge -1, SMILES NC(=O)C1=CC=C[N+]([C@@H]2O[C@H](COP(=O)([O-])OP(=O)([O-])OC[C@H]3O[C@@H](N4C=NC5=C4N=CN=C5N)[C@H](O)[C@@H]3O)[C@@H](O)[C@H]2O)=C1

The same reaction in each source database:
- VMH BBTCOAOX: Nicotinamide adenine dinucleotide + gamma-butyrobetainyl-CoA => h + Nicotinamide adenine dinucleotide - reduced + crotonobetainyl-CoA
